ykkC-yxkD regulon
Clostridium bartlettii DSM 16795, RegPrecise 3

Biological process: Multidrug resistance
Regulator family: RF00442
Regulog: ykkC-yxkD - Clostridiaceae
Regulator type: RNA regulatory element
Size: 1 genes in 1 operons
Method: comparative genomics reconstruction; positions are relative to the first gene's start codon

Regulated operons:
- gntR. Element: TTTTATGGTTTTCTA... at -349 (score 71.3). Genes: gntR (CLOBAR_00647): Transcriptional regulator, GntR family.
